MNXR120086: reaction in the MetaNetX namespace

Reaction: NADH + (2R,3S,3'S)-2,3,3'-Trihydroxy-beta,beta-carotene-4,4'-dione + H(+) + O2 = (2R,2'R,3S,3'S)-2,2',3,3'-Tetrahydroxy-beta,beta-carotene-4,4'-dione + NAD(+) + H2O
Mass and charge balanced.
Compounds:
- NADH (MNXM10; chebi:57945), C21H27N7O14P2, charge -2, SMILES NC(=O)C1=CN([C@@H]2O[C@H](COP(=O)([O-])OP(=O)([O-])OC[C@H]3O[C@@H](N4C=NC5=C4N=CN=C5N)[C@H](O)[C@@H]3O)[C@@H](O)[C@H]2O)C=CC1
- (2R,3S,3'S)-2,3,3'-Trihydroxy-beta,beta-carotene-4,4'-dione (MNXM147727; chebi:177819), C40H52O5, charge 0, SMILES CC1=C(/C=C/C(C)=C/C=C/C(C)=C/C=C/C=C(C)/C=C/C=C(C)/C=C/C2=C(C)C(=O)[C@@H](O)[C@H](O)C2(C)C)C(C)(C)C[C@H](O)C1=O
- H(+) (MNXM1; mnx:PROTON), H, charge 1, SMILES [H+]
- O2 (MNXM735438; chebi:15379), O2, charge 0, SMILES O=O
- (2R,2'R,3S,3'S)-2,2',3,3'-Tetrahydroxy-beta,beta-carotene-4,4'-dione (MNXM147704; chebi:177675), C40H52O6, charge 0, SMILES CC1=C(/C=C/C(C)=C/C=C/C(C)=C/C=C/C=C(C)/C=C/C=C(C)/C=C/C2=C(C)C(=O)[C@@H](O)[C@H](O)C2(C)C)C(C)(C)[C@@H](O)[C@H](O)C1=O
- NAD(+) (MNXM8; chebi:57540), C21H26N7O14P2, charge -1, SMILES NC(=O)C1=CC=C[N+]([C@@H]2O[C@H](COP(=O)([O-])OP(=O)([O-])OC[C@H]3O[C@@H](N4C=NC5=C4N=CN=C5N)[C@H](O)[C@@H]3O)[C@@H](O)[C@H]2O)=C1
- H2O (WATER; mnx:WATER), H2O, charge 0, SMILES [H]O[H]
EC numbers: 1.14.13

The same reaction in each source database:
- MetaCyc RXN-16437: 2-hydroxyastaxanthin + NADH + H+ + dioxygen => 2,3,2',3'-tetrahydroxy-beta,beta-carotene-4,4'-dione + NAD+ + H2O
- ModelSEED rxn43256: NADH + O2 + H+ + 2-hydroxyastaxanthin = H2O + NAD + 2,2'-dihydroxyastaxanthin
